3-(3,4-Dihydroxyphenyl)lactate (cpd00887) in ModelSEED biochemistry

formula C9H9O5, charge -1, mass 197.0; SMILES O=C([O-])C(O)Cc1ccc(O)c(O)c1; InChIKey PAFLSMZLRSPALU-UHFFFAOYSA-M

Synonyms: 3,4-Dihydroxyphenyllactic acid; 3-(3,4-dihydroxyphenyl)-2-hydroxy-propanoic acid

KEGG C01207; MetaCyc 3-34-DIHYDROXYPHENYLLACTATE

Formed in:
- Dihydrocaffeic acid => 3-(3,4-Dihydroxyphenyl)lactate (rxn15818)
Consumed in:
- NAD + 3-(3,4-Dihydroxyphenyl)lactate <=> NADH + H+ + 3-(3,4-Dihydroxyphenyl)pyruvate (rxn02419, EC 1.1.1.237)
- Caffeoyl-CoA + 3-(3,4-Dihydroxyphenyl)lactate <=> CoA + Rosmarinate (rxn02420, EC 2.3.1.140)